indanidine
Felis catus, Comparative Toxicogenomics Database, MeSH C034204

Effects on cell and tissue processes:
- indanidine results in increased regulation of blood pressure, in Cardiovascular System (PMID 6144555)
- Nifedipine inhibits the reaction [indanidine results in increased regulation of blood pressure], in Cardiovascular System (PMID 6144555)
